General scheme of EGFR activation
Signal Transduction and Molecular Targets of Selected Flavonoids. Ann M. Bode, et al. Antioxid Redox Signal. 2013 Jul 10;19(2):163-180. PMC3689254, F2

General scheme of EGFR activation. Activation of the EGFR primarily triggers the Ras/Raf/MEK/MAPK pathway, the PI3-K/PTEN/Akt/mTOR pathway, and the STAT signaling cascade. Once triggered, the signal is amplified and results in the activation of various transcription factors, which cause a number of cellular responses, such as increased survival, proliferation, decreased apoptosis, and inflammation. EGFR, epidermal growth factor receptor; ERK, extracellular signal-regulated kinase; MAP, mitogen-activated protein; MEK, mitogen-activated protein kinase/ERK kinase; mTOR, mammalian target of rapamycin; PI3-K, phosphatidylinositol 3-kinase; PTEN, phosphatase and tensin homolog; STAT, signal transducer and activator of transcription.

Candidate Homo sapiens genes, from OCR of the figure and alias matching: EGFR, PTEN, MTOR
